Pathway: 1,6-anhydro-N-acetylmuramate degradation
Organism: Hahella chejuensis (strain KCTC 2396)

Class: Amino-sugar metabolism

Member: Anhydro-N-acetylmuramic acid kinase, gene anmK (HCH_06240), UniProt Q2S8Y7, EC 2.7.1.170
  1,6-anhydro-N-acetyl-beta-muramate + ATP + H2O = N-acetyl-D-muramate 6-phosphate + ADP + H(+) [RHEA:24952]
  Evidence for the pathway: by sequence model
